Published model iCB925: Histidine metabolism
Organism: an organism that the file does not name
10 reactions and 16 genes.
The model file names no subsystems; reactions are grouped by the subsystem or pathway that their identifiers have in BiGG, VMH, KEGG or MetaCyc, so a group may be only a fragment of its pathway.

1. ATP phosphoribosyltransferase (ATPPRT), EC 2.4.2.17
   ppi + prbatp <=> atp + prpp  (cytoplasm)
   Genes: Cbei_1315 or Cbei_1316

2. Phosphoribosyl-ATP pyrophosphatase (PRATPP), EC 3.6.1.31
   h2o + prbatp => h + ppi + prbamp  (cytoplasm)
   Genes: Cbei_1324

3. Phosphoribosyl-AMP cyclohydrolase (PRAMPC), EC 3.5.4.19
   h2o + prbamp => prfp  (cytoplasm)
   Genes: Cbei_1323

4. 1-(5-phosphoribosyl)-5-[(5-phosphoribosylamino)methylideneamino)imidazole-4-carboxamide isomerase (PRMICI), EC 5.3.1.16
   prfp => prlp  (cytoplasm)
   Genes: Cbei_1321

5. Imidazole-glycerol-3-phosphate synthase (IG3PS), EC 2.4.2.-, 4.1.3.-, 4.3.2.
   gln-L + prlp => aicar + eig3p + glu-L + h  (cytoplasm)
   Genes: Cbei_1320 or Cbei_1322

6. Imidazoleglycerol-phosphate dehydratase (IGPDH), EC 4.2.1.19
   eig3p => h2o + imacp  (cytoplasm)
   Genes: Cbei_1319

7. Histidinol-phosphate transaminase (HSTPT), EC 2.6.1.9
   glu-L + imacp => akg + hisp  (cytoplasm)
   Genes: Cbei_1318 or Cbei_1812

8. Histidinol-phosphatase (HISTP), EC 3.1.3.15
   h2o + hisp => histd + pi  (cytoplasm)
   Genes: Cbei_0975 or Cbei_2106

9. Histidinol dehydrogenase (HISTD), EC 1.1.1.23
   h2o + histd + 2 nad => 3 h + his-L + 2 nadh  (cytoplasm)
   Genes: Cbei_1317

10. Phosphoribosylpyrophosphate synthetase (PRPPS), EC 2.7.6.1
   atp + r5p => amp + h + prpp  (cytoplasm)
   Genes: Cbei_2432 or Cbei_2076 or Cbei_0082